A KEGG ortholog group

Functional classification:
* KEGG Orthology (KO) > Brite Hierarchies > Protein families: genetic information processing > Membrane trafficking
* KEGG Orthology (KO) > Brite Hierarchies > Protein families: signaling and cellular processes > Transporters
* Membrane trafficking > Endosome - Lysosome transport > Others > Lysosomal membrane proteins
* Transporters > Solute carrier family (SLC) > SLC37: Sugar-phosphate/phosphate exchanger
* Transporters > Major facilitator superfamily (MFS) > Phosphate and organophosphate transporters > Organophosphate:Pi antiporter (OPA) family

The ortholog described above: MFS transporter, OPA family, solute carrier family 37 (glycerol-3-phosphate transporter), member 1/2
KEGG ortholog K13783
Symbol: SLC37A1_2

Genes in model organisms:
* Homo sapiens (human): SLC37A2, SLC37A1
* Mus musculus (house mouse): Slc37a1, Slc37a2
* Drosophila melanogaster (fruit fly): MFS16
* Arabidopsis thaliana (thale cress): G3Pp3, G3Pp5, G3Pp1, G3Pp4, G3Pp2
* Rattus norvegicus (rat): Slc37a1, Slc37a2
* Danio rerio (zebrafish): slc37a2, slc37a1
* Oryza sativa japonica (Japanese rice): 4330176, 4336618, 4340305, 4344694

Cross-references:
* TC: 2.A.1.4

References:
* Bartoloni L and Antonarakis SE. The human sugar-phosphate/phosphate exchanger family SLC37. Pflugers Arch 447:780-3 (2004) doi:10.1007/s00424-003-1105-0
